IMP biosynthesis via de novo pathway in Geobacillus sp. (strain WCH70)

Class: Purine metabolism

Sub-pathway: 5-amino-1-(5-phospho-D-ribosyl)imidazole from N(2)-formyl-N(1)-(5-phospho-D-ribosyl)glycinamide
Step 1 of 2: Phosphoribosylformylglycinamidine synthase subunit PurL, gene purL (GWCH70_0259), UniProt C5D4I0, EC 6.3.5.3
  N(2)-formyl-N(1)-(5-phospho-beta-D-ribosyl)glycinamide + L-glutamine + ATP + H2O = 2-formamido-N(1)-(5-O-phospho-beta-D-ribosyl)acetamidine + L-glutamate + ADP + phosphate + H(+) [RHEA:17129]
  Location: Cytoplasm
  Evidence for the pathway: by sequence model
Step 1 of 2: Phosphoribosylformylglycinamidine synthase subunit PurQ, gene purQ (GWCH70_0258), UniProt C5D4H9, EC 6.3.5.3, 3.5.1.2
  N(2)-formyl-N(1)-(5-phospho-beta-D-ribosyl)glycinamide + L-glutamine + ATP + H2O = 2-formamido-N(1)-(5-O-phospho-beta-D-ribosyl)acetamidine + L-glutamate + ADP + phosphate + H(+) [RHEA:17129]
  L-glutamine + H2O = L-glutamate + NH4(+) [RHEA:15889]
  Location: Cytoplasm
  Evidence for the pathway: by sequence model
Step 2 of 2: Phosphoribosylformylglycinamidine cyclo-ligase, gene purM (GWCH70_0261), UniProt C5D4I2, EC 6.3.3.1
  2-formamido-N(1)-(5-O-phospho-beta-D-ribosyl)acetamidine + ATP = 5-amino-1-(5-phospho-beta-D-ribosyl)imidazole + ADP + phosphate + H(+) [RHEA:23032]
  Location: Cytoplasm
  Evidence for the pathway: by sequence model
